PCYT1A, phosphate cytidylyltransferase 1, choline, alpha (Homo sapiens)
============================================================

Lipid-related gene in the LIPID MAPS Proteome Database (LMP001277). Gene ID 5130. UniProt P49585.

Synonyms: CCTA; CT; CTA; CTPCT; PCYT1; SMDCRD
Map Location: 3q29
EC Number: 2.7.7.15
Catalytic Activity: CTP + phosphocholine = diphosphate + CDP- choline.
Disease: Spondylometaphyseal dysplasia with cone-rod dystrophy (SMDCRD) [MIM
Enzyme Regulation: By phosphorylation.
Function: Controls phosphatidylcholine synthesis.
Pathway: Phospholipid metabolism; phosphatidylcholine biosynthesis; phosphatidylcholine from phosphocholine: step 1/2.
Ptm: Monoubiquitinated by the SCF(FBXL2) complex, leading to proteasomal degradation.
Ptm: The serine residues of the C-terminus are phosphorylated. The inactive soluble form is stabilized by phosphorylation, the active membrane bound form is promoted by anionic lipids or diacylglycerol, and is stabilized by dephosphorylation (By similarity).
Similarity: Belongs to the cytidylyltransferase family.
Subcellular Location: Cytoplasm, cytosol . Membrane {ECO
Subunit: Homodimer.
KEGG pathways: Glycerophospholipid metabolism
Reactome pathways: Synthesis of PC
GO function: choline-phosphate cytidylyltransferase activity (ISS); lipid binding (IEA)
GO process: CDP-choline pathway (ISS); glycerophospholipid biosynthetic process (TAS); phosphatidylcholine biosynthetic process (ISS); phospholipid metabolic process (TAS); small molecule metabolic process (TAS)
GO component: endoplasmic reticulum membrane (ISS); glycogen granule (ISS)
Domains: Cytidyltransferase-like domain; Rossmann-like alpha/beta/alpha sandwich fold